TPD7 compound
Homo sapiens, Comparative Toxicogenomics Database, MeSH C000604982

TPD7 compound results in decreased expression of protein:
- CXCR4, MMP2, MMP9 (PMID 25753200)

TPD7 compound results in decreased phosphorylation of protein:
- MAPK1, MAPK3 (PMID 25753200)

TPD7 compound results in decreased expression of mRNA:
- CXCR4 (PMID 25753200)

Interactions in context:
- benzyloxycarbonylleucyl-leucyl-leucine aldehyde inhibits the reaction [TPD7 compound results in decreased expression of CXCR4 protein] (PMID 25753200)
- CXCR4 protein results in increased susceptibility to TPD7 compound (PMID 25753200)

Effects on cell and tissue processes:
- TPD7 compound inhibits the reaction [CXCL12 protein results in increased positive regulation of cell migration], in Mammary Glands, Human, Cell Line, Tumor (PMID 25753200)
- TPD7 compound results in decreased positive regulation of cell migration, in Mammary Glands, Human, Cell Line, Tumor (PMID 25753200)
- TPD7 compound results in decreased positive regulation of cell population proliferation, in Mammary Glands, Human, Cell Line, Tumor (PMID 25753200)
